Osteobiologies for Spinal Fusion from Biological Mechanisms to Clinical Applications: A Narrative Review
Osteobiologies for Spinal Fusion from Biological Mechanisms to Clinical Applications: A Narrative Review. Byeong-Rak Keum, et al. Int J Mol Sci. 2023 Dec;24(24). PMC10743675, F3

Signaling pathways for bone formation

Automatic matches of the figure's words to Homo sapiens gene names (unchecked): PTCH1, IHH, SMO, MAML1, CAT, HEY, RUNX2, SOX9, LRP5, LRP6
